MNXR201206: nitrosourea synthase

Reaction: NADH (MNXM10) + H(+) (MNXM1) + N(omega)-methyl-L-arginine (MNXM6339) + O2 (MNXM735438) = N(delta)-hydroxy-N(omega)-methyl-L-arginine (MNXM747032) + NAD(+) (MNXM8) + H2O (WATER)
Mass and charge balanced.
EC numbers: 1.14.13.250 (nitrosourea synthase)

The same reaction in each source database:
- KEGG R12922: N(omega)-Methyl-L-arginine + NADH + H+ + Oxygen <=> N(delta)-Hydroxy-N(omega)-methyl-L-arginine + NAD+ + H2O
- MetaCyc RXN-22534: Nomega-methyl-L-arginine + dioxygen + NADH + H+ => Ndelta-hydroxy-Nomega-methyl-L-arginine + H2O + NAD+
- Rhea 69056: N(omega)-methyl-L-arginine + NADH + O2 + H(+) = N(delta)-hydroxy-N(omega)-methyl-L-arginine + NAD(+) + H2O
